Target: KDM7A
Organism: Homo sapiens
Identifier: Q6ZMT4
Protein name: Lysine-specific demethylase 7A

Regulation collected from pathway and interaction resources:
- EPAS1 (Endothelial PAS domain-containing protein 1) induces transcription of KDM7A [SIGNOR; PMID 32938217]
- FOXP3 (Forkhead box protein P3) regulates transcription of KDM7A [HTRIdb; PMID 20554955]
- HIF1A (Hypoxia-inducible factor 1-alpha) induces transcription of KDM7A [SIGNOR; PMID 32938217]
- hsa-miR-451a targets the mRNA of KDM7A [miRTarBase; PMID 38943031]

Intercellular roles and location: intracellular, receptor